Transcription factor: Insm1 (insulinoma-associated 1)
Species: Mus musculus
Database: TRRUST v2
Content: regulatory links found by sentence-based text mining and checked by hand

Activated targets (4):
- Fev (FEV transcription factor, ETS family member): PMID 19542360
- Tph2 (tryptophan hydroxylase 2): PMID 19542360
- Gata2 (GATA binding protein 2): PMID 19542360
- Lmx1b (LIM homeobox transcription factor 1 beta): PMID 19542360
